Pathway: L-valine biosynthesis
Organism: Kineococcus radiotolerans (strain ATCC BAA-149 / DSM 14245 / SRS30216)

Class: Amino-acid biosynthesis

Sub-pathway: L-valine from pyruvate
Step 2 of 4: Ketol-acid reductoisomerase (NADP(+)), gene ilvC (Krad_1337), UniProt A6W7N6, EC 1.1.1.86
  (2R)-2,3-dihydroxy-3-methylbutanoate + NADP(+) = (2S)-2-acetolactate + NADPH + H(+) [RHEA:22068]
  (2R,3R)-2,3-dihydroxy-3-methylpentanoate + NADP(+) = (S)-2-ethyl-2-hydroxy-3-oxobutanoate + NADPH + H(+) [RHEA:13493]
  Cofactors: Mg(2+)
  Evidence for the pathway: by sequence model
